ginsenoside Rg2
Homo sapiens, Comparative Toxicogenomics Database, MeSH C026474

Ginsenoside Rg2 results in decreased expression of mRNA:
- G6PC3, PCK1, PPARGC1A (PMID 22062806)

Ginsenoside Rg2 results in increased phosphorylation of protein:
- GSK3B, STK11 (PMID 22062806)

Ginsenoside Rg2 results in increased expression of protein modified form:
- MAP1LC3B (PMID 27305347)

Ginsenoside Rg2 results in increased activity of protein:
- NR0B2 (PMID 22062806)

Ginsenoside Rg2 results in increased expression of mRNA:
- NR0B2 (PMID 22062806)

Ginsenoside Rg2 results in decreased expression of protein:
- SQSTM1 (PMID 27305347)

Interactions in context:
- ginsenoside Rg2 inhibits the reaction [BECN2 protein binds to GPRASP1 protein] (PMID 27305347)
- [ginsenoside Rg2 results in increased activity of NR0B2 protein] which results in decreased activity of CRTC2 protein (PMID 22062806)
- dorsomorphin inhibits the reaction [ginsenoside Rg2 results in decreased expression of G6PC3 mRNA] (PMID 22062806)
- dorsomorphin inhibits the reaction [ginsenoside Rg2 results in increased phosphorylation of GSK3B protein] (PMID 22062806)
- [[ginsenoside Rg2 results in increased phosphorylation of GSK3B protein] co-treated with [ginsenoside Rg2 results in increased expression of NR0B2 mRNA]] results in decreased chemical synthesis of Glucose (PMID 22062806)
- bafilomycin A1 promotes the reaction [ginsenoside Rg2 results in increased expression of MAP1LC3B protein modified form] (PMID 27305347)
- dorsomorphin inhibits the reaction [ginsenoside Rg2 results in decreased expression of PCK1 mRNA] (PMID 22062806)
- dorsomorphin inhibits the reaction [ginsenoside Rg2 results in decreased expression of PPARGC1A mRNA] (PMID 22062806)
- bafilomycin A1 promotes the reaction [ginsenoside Rg2 results in decreased expression of SQSTM1 protein] (PMID 27305347)
- dorsomorphin inhibits the reaction [ginsenoside Rg2 results in increased phosphorylation of STK11 protein] (PMID 22062806)

Effects on cell and tissue processes:
- calphostin C inhibits the reaction [ginsenoside Rg2 results in decreased cell-cell signaling], in Human Umbilical Vein Endothelial Cells, Cell Line (PMID 11488454)
- ginsenoside Rg2 results in decreased cell-cell signaling, in Human Umbilical Vein Endothelial Cells, Cell Line (PMID 11488454)
- ginsenoside Rg2 results in increased positive regulation of autophagosome assembly, in HEK293 Cells (PMID 27305347)
